active pre-replicative complex (active pre-replicative complex [nucleoplasm])
Signalling relations curated in SPIKE. Organism: Homo sapiens.
Generated from Reactome active_pre_replicative_complex__nucleoplasm_1

- Complex with members: CDC6:ORC:origin complex, MCM2-7